L-Prolyl-tRNA(Pro) (cpd12164) in ModelSEED biochemistry

formula C20H31NO17P2R3, charge -1, mass 348.0

KEGG C02702; BiGG protrna

Formed in:
- ATP + L-Proline + tRNA(Pro) <=> PPi + AMP + 2 H+ + L-Prolyl-tRNA(Pro) (rxn06445, EC 6.1.1.15)
- ATP [inside] + L-Proline [outside] + tRNA(Pro) [outside] <=> PPi [inside] + AMP [inside] + 2 H+ [inside] + L-Prolyl-tRNA(Pro) [outside] (rxn13179)
Consumed in:
- 4.2 ATP + 0.05 L-Lysyl-tRNA + 0.13 L-Alanyl-tRNA + 0.07 L-Leucyl-tRNA + 0.03 L-Arginyl-tRNA + 0.04 Gln-tRNA(Gln) + 0.2 Glycyl-tRNA(Gly) + 0.02 L-Methionyl-tRNA + 0.04 L-Seryl-tRNA(Ser) + 0.08 L-Valyl-tRNA(Val) + 0.04 L-Prolyl-tRNA(Pro) + 0.02 L-Tyrosyl-tRNA(Tyr) + 0.04 L-Aspartyl-tRNA(Asp) + 0.04 L-Glutamyl-tRNA-Glu + 0.01 L-Histidyl-tRNA(His) + 0.05 L-Threonyl-tRNA(Thr) + 0.02 L-Cysteinyl-tRNA(Cys) + 0.05 L-Isoleucyl-tRNA(Ile) + 0.04 Asn-tRNA(Asn) + 0.02 L-Phenylalanyl-tRNA(Phe) + 0.01 L-Tryptophanyl-tRNA(Trp) <=> 4.2 ADP + 4.2 Phosphate + 0.0988 Protein + 0.02 tRNA(Tyr) + 0.13 tRNA(Ala) + 0.03 tRNA(Arg) + 0.04 tRNA(Asn) + 0.04 tRNA(Asp) + 0.02 tRNA(Cys) + 0.04 tRNA(Gln) + 0.04 tRNA-Glu + 0.2 tRNA(Gly) + 0.01 tRNA(His) + 0.05 tRNA(Ile) + 0.07 tRNA(Leu) + 0.05 tRNA(Lys) + 0.02 tRNA(Met) + 0.02 tRNA(Phe) + 0.04 tRNA(Pro) + 0.04 tRNA(Ser) + 0.05 tRNA(Thr) + 0.01 tRNA(Trp) + 0.08 tRNA(Val) (rxn12192)
- 19974 H2O + 19944 GTP + 1083 L-Alanyl-tRNA + 777 L-Leucyl-tRNA + 449 L-Arginyl-tRNA + 524 Gln-tRNA(Gln) + 934 Glycyl-tRNA(Gly) + 257 L-Methionyl-tRNA + 598 L-Seryl-tRNA(Ser) + 596 L-Valyl-tRNA(Val) + 436 L-Prolyl-tRNA(Pro) + 253 L-Tyrosyl-tRNA(Tyr) + 660 L-Aspartyl-tRNA(Asp) + 612 L-Glutamyl-tRNA-Glu + 177 L-Histidyl-tRNA(His) + 566 L-Threonyl-tRNA(Thr) + 107 L-Cysteinyl-tRNA(Cys) + 506 L-Isoleucyl-tRNA(Ile) + 507 Asn-tRNA(Asn) + 330 L-Phenylalanyl-tRNA(Phe) + 125 L-Tryptophanyl-tRNA(Trp) + 505 L-Lysine-tRNA (Lys) <=> 19944 Phosphate + 19944 GDP + 28346 H+ + 253 tRNA(Tyr) + 1083 tRNA(Ala) + 449 tRNA(Arg) + 507 tRNA(Asn) + 660 tRNA(Asp) + 107 tRNA(Cys) + 524 tRNA(Gln) + 612 tRNA-Glu + 934 tRNA(Gly) + 177 tRNA(His) + 506 tRNA(Ile) + 777 tRNA(Leu) + 505 tRNA(Lys) + 257 tRNA(Met) + 330 tRNA(Phe) + 436 tRNA(Pro) + 598 tRNA(Ser) + 566 tRNA(Thr) + 125 tRNA(Trp) + 596 tRNA(Val) + protein for shewanella MR-1 (aerobic growth) (rxn13742)
- L-Prolyl-tRNA(Pro) <=> tRNA(Pro) + L-Proline_biomass (rxn31126)
- L-Prolyl-tRNA(Pro) <=> tRNA(Pro) + C00148_biomass (rxn31618)